Organism: Homo sapiens
Source: DIANA-TarBase

Experimentally supported targets (138):
- ADCY7 (adenylate cyclase 7)
- AGPAT3 (1-acylglycerol-3-phosphate O-acyltransferase 3)
- AKAP11 (A-kinase anchoring protein 11)
- ANKRD28 (ankyrin repeat domain 28)
- ANP32E (acidic nuclear phosphoprotein 32 family member E)
- APLP2 (amyloid beta precursor like protein 2)
- APPL1 (adaptor protein, phosphotyrosine interacting with PH domain and leucine zipper 1)
- ARFGEF2 (ARF guanine nucleotide exchange factor 2)
- ARHGEF10 (Rho guanine nucleotide exchange factor 10)
- ARL5B (ARF like GTPase 5B)
- ASH1L (ASH1 like histone lysine methyltransferase)
- ATP13A3 (ATPase 13A3)
- BCL11A (BCL11 transcription factor A)
- BCL2L11 (BCL2 like 11)
- BTG2 (BTG anti-proliferation factor 2)
- C11orf24 (chromosome 11 open reading frame 24)
- C21orf91 (chromosome 21 open reading frame 91)
- CCDC6 (coiled-coil domain containing 6)
- CD69 (CD69 molecule)
- CDC27 (cell division cycle 27)
- CDK13 (cyclin dependent kinase 13)
- CFL2 (cofilin 2)
- CHST9 (carbohydrate sulfotransferase 9)
- CLDN11 (claudin 11)
- CLIC4 (CLIC family member 4)
- COL1A2 (collagen type I alpha 2 chain)
- COL8A1 (collagen type VIII alpha 1 chain)
- COLGALT1 (collagen beta(1-O)galactosyltransferase 1)
- CTNNB1 (catenin beta 1)
- CTSC (cathepsin C)
- DCAF6 (DDB1 and CUL4 associated factor 6)
- DDX3X (DEAD-box helicase 3 X-linked)
- DENND4B (DENN domain containing 4B)
- DICER1 (dicer 1, ribonuclease III)
- DNA2 (DNA replication helicase/nuclease 2)
- DNAJB9 (DnaJ heat shock protein family (Hsp40) member B9)
- DSTN (destrin, actin depolymerizing factor)
- DSTYK (dual serine/threonine and tyrosine protein kinase)
- DUSP5 (dual specificity phosphatase 5)
- E2F3 (E2F transcription factor 3)
- EFR3A (EFR3 homolog A)
- ELOA (elongin A)
- ERGIC2 (ERGIC and golgi 2)
- FAM135A (family with sequence similarity 135 member A)
- FAM20C (FAM20C golgi associated secretory pathway kinase)
- FAR1 (fatty acyl-CoA reductase 1)
- FBXW7 (F-box and WD repeat domain containing 7)
- FNDC3B (fibronectin type III domain containing 3B)
- FOXJ3 (forkhead box J3)
- G3BP2 (G3BP stress granule assembly factor 2)
- GOLGA1 (golgin A1)
- GOLGA3 (golgin A3)
- GRAMD2B (GRAM domain containing 2B)
- GTF2A1 (general transcription factor IIA subunit 1)
- HAT1 (histone acetyltransferase 1)
- HBS1L (HBS1 like translational GTPase)
- HIPK3 (homeodomain interacting protein kinase 3)
- HNF1B (HNF1 homeobox B)
- HNRNPM (heterogeneous nuclear ribonucleoprotein M)
- HSD17B12 (hydroxysteroid 17-beta dehydrogenase 12)
- HYCC2 (hyccin PI4KA lipid kinase complex subunit 2)
- IFIT2 (interferon induced protein with tetratricopeptide repeats 2)
- IKZF2 (IKAROS family zinc finger 2)
- IL6ST (interleukin 6 cytokine family signal transducer)
- IPO7 (importin 7)
- ITGA5 (integrin subunit alpha 5)
- ITGAV (integrin subunit alpha V)
- ITPRID2 (ITPR interacting domain containing 2)
- KIF5B (kinesin family member 5B)
- KLF4 (KLF transcription factor 4)
- LBR (lamin B receptor)
- LNPEP (leucyl and cystinyl aminopeptidase)
- LPP (LIM domain containing preferred translocation partner in lipoma)
- LRPAP1 (LDL receptor related protein associated protein 1)
- LZIC (leucine zipper and CTNNBIP1 domain containing)
- MAN2A1 (mannosidase alpha class 2A member 1)
- MCOLN2 (mucolipin TRP cation channel 2)
- MED19 (mediator complex subunit 19)
- MMD (monocyte to macrophage differentiation associated)
- MME (membrane metalloendopeptidase)
- MYLIP (myosin regulatory light chain interacting protein)
- MYO18A (myosin XVIIIA)
- NCEH1 (neutral cholesterol ester hydrolase 1)
- NECAP1 (NECAP endocytosis associated 1)
- NF2 (NF2, moesin-ezrin-radixin like (MERLIN) tumor suppressor)
- NIPBL (NIPBL cohesin loading factor)
- NR3C1 (nuclear receptor subfamily 3 group C member 1)
- NT5C3A (5'-nucleotidase, cytosolic IIIA)
- NUCKS1 (nuclear casein kinase and cyclin dependent kinase substrate 1)
- PALLD (palladin, cytoskeletal associated protein)
- PCMTD1 (protein-L-isoaspartate (D-aspartate) O-methyltransferase domain containing 1)
- PDE4DIP (phosphodiesterase 4D interacting protein)
- PHTF2 (putative homeodomain transcription factor 2)
- PLEKHB2 (pleckstrin homology domain containing B2)
- PLK1 (polo like kinase 1)
- PRDM15 (PR/SET domain 15)
- PRKCB (protein kinase C beta)
- PRRC1 (proline rich coiled-coil 1)
- PSMB1 (proteasome 20S subunit beta 1)
- RAB21 (RAB21, member RAS oncogene family)
- RAB8B (RAB8B, member RAS oncogene family)
- RAD21 (RAD21 cohesin complex component)
- RAPGEF2 (Rap guanine nucleotide exchange factor 2)
- RASSF3 (Ras association domain family member 3)
- RGL1 (ral guanine nucleotide dissociation stimulator like 1)
- RIC1 (RIC1 partner of RAB6A GEF complex)
- RSBN1 (round spermatid basic protein 1)
- SATB2 (SATB homeobox 2)
- SCAMP1 (secretory carrier membrane protein 1)
- SEC23A (SEC23 homolog A, COPII component)
- SH3PXD2A (SH3 and PX domains 2A)
- SIK2 (salt inducible kinase 2)
- SLC25A38 (solute carrier family 25 member 38)
- SLFN5 (schlafen family member 5)
- SMU1 (SMU1 DNA replication regulator and spliceosomal factor)
- SNX13 (sorting nexin 13)
- SON (SON DNA and RNA binding protein)
- SOX4 (SRY-box transcription factor 4)
- SRPRA (SRP receptor subunit alpha)
- TBL1XR1 (TBL1X/Y related 1)
- TMEM200A (transmembrane protein 200A)
- TNFRSF21 (TNF receptor superfamily member 21)
- TRAM2 (translocation associated membrane protein 2)
- TTL (tubulin tyrosine ligase)
- TUBB4B (tubulin beta 4B class IVb)
- TULP4 (TUB like protein 4)
- UBE2D3 (ubiquitin conjugating enzyme E2 D3)
- UBE2W (ubiquitin conjugating enzyme E2 W)
- USP45 (ubiquitin specific peptidase 45)
- UTP15 (UTP15 small subunit processome component)
- VCF1 (VCP nuclear cofactor family member 1)
- VPS13B (vacuolar protein sorting 13 homolog B)
- ZBTB34 (zinc finger and BTB domain containing 34)
- ZFC3H1 (zinc finger C3H1-type containing)
- ZHX1 (zinc fingers and homeoboxes 1)
- ZNF254 (zinc finger protein 254)
- ZNF470 (zinc finger protein 470)
- ZXDA (zinc finger X-linked duplicated A)

microRNA: hsa-miR-363-3p
